MNXR165900: sterol O-acyltransferase

Reaction: a cholesterol ester (MNXM1108465) + CoA (MNXM727276) = cholesterol (MNXM726122) + an acyl-CoA (MNXM729257)
Not balanced or not checked.
Compounds:
- a cholesterol ester (MNXM1108465; chebi:17002), C28H45O2*, charge 0, SMILES [*]C(=O)O[C@H]1CC[C@@]2(C)C(=CC[C@H]3[C@@H]4CC[C@H]([C@H](C)CCCC(C)C)[C@@]4(C)CC[C@@H]32)C1
- CoA (MNXM727276; chebi:57287), C21H32N7O16P3S, charge -4, SMILES CC(C)(COP(=O)([O-])OP(=O)([O-])OC[C@H]1O[C@@H](N2C=NC3=C2N=CN=C3N)[C@H](O)[C@@H]1OP(=O)([O-])[O-])[C@@H](O)C(=O)NCCC(=O)NCCS
- cholesterol (MNXM726122; chebi:16113), C27H46O, charge 0, SMILES CC(C)CCC[C@@H](C)[C@H]1CC[C@H]2[C@@H]3CC=C4C[C@@H](O)CC[C@]4(C)[C@H]3CC[C@]12C
- an acyl-CoA (MNXM729257; chebi:58342), C22H31N7O17P3S*, charge -4, SMILES [*]C(=O)SCCNC(=O)CCNC(=O)[C@H](O)C(C)(C)COP(=O)([O-])OP(=O)([O-])OC[C@H]1O[C@@H](N2C=NC3=C2N=CN=C3N)[C@H](O)[C@@H]1OP(=O)([O-])[O-]
EC numbers: 2.3.1.26 (sterol O-acyltransferase)

The same reaction in each source database:
- Rhea 17729: an acyl-CoA + cholesterol = a cholesterol ester + CoA
